MNXR100735: Homoserine dehydrogenase

Reaction: NADH (MNXM10) + H(+) (MNXM1) + L-aspartate 4-semialdehyde (MNXM361) = L-homoserine (MNXM353) + NAD(+) (MNXM8)
Mass and charge balanced.
EC numbers: 1.1.1.3 (homoserine dehydrogenase); 1.1.1.M79

The same reaction in each source database:
- BiGG HSDH_h (Homoserine dehydrogenase): L-Homoserine + Nicotinamide adenine dinucleotide = L-Aspartate 4-semialdehyde + H+ + Nicotinamide adenine dinucleotide - reduced
- BiGG HSDH_m (Homoserine dehydrogenase): Nicotinamide adenine dinucleotide + L-Homoserine = H+ + Nicotinamide adenine dinucleotide - reduced + L-Aspartate 4-semialdehyde
- BiGG HSDxi (Homoserine dehydrogenase NADH irreversible): L-Homoserine + Nicotinamide adenine dinucleotide = L-Aspartate 4-semialdehyde + H+ + Nicotinamide adenine dinucleotide - reduced
- KEGG R01773 (L-homoserine:NAD+ oxidoreductase): L-Homoserine + NAD+ <=> L-Aspartate 4-semialdehyde + NADH + H+
- MetaCyc RXN-23610: L-homoserine + NAD+ => L-aspartate 4-semialdehyde + NADH + H+
- Rhea 15757: L-homoserine + NAD(+) = L-aspartate 4-semialdehyde + NADH + H(+)
- ModelSEED rxn01301 (L-Homoserine:NAD+ oxidoreductase; HSD; HSDH; Homoserine dehydrogenase; L-homoserine:NAD(P)+ oxidoreductase; R01773; homoserine dehydrogenase; homoserine dehydrogenase (NADH); homoserine dehydrogenase (NADH), irreversible): NAD + L-Homoserine = NADH + H+ + L-Aspartate4-semialdehyde
- ModelSEED rxn27933 (Homoserine dehydrogenase; HOMOSERDEHYDROG-RXN.d.chlamyexp.NAD_NADH; HSD; HSDH; L-Homoserine:NAD+ oxidoreductase; L-homoserine:NAD(P)+ oxidoreductase; homoserine dehydrogenase; homoserine dehydrogenase (NADH); homoserine dehydrogenase (NADH), irreversible): NAD + L-Homoserine = NADH + H+ + L-Aspartate4-semialdehyde
- VMH HSDx: Nicotinamide adenine dinucleotide + L-homoserine => h + Nicotinamide adenine dinucleotide - reduced + L-Aspartate 4-semialdehyde
